Ortholog: cytochrome P450 family 1 subfamily B1
KEGG ortholog K07410
Symbol: CYP1B1
EC: 1.14.14.1

## Reactions catalysed
  Estradiol-17beta + H+ + Oxygen + NADH <=> 2-Hydroxyestradiol + NAD+ + H2O (R03088)
  Estradiol-17beta + H+ + Oxygen + NADPH <=> 2-Hydroxyestradiol + NADP+ + H2O (R03090)
  Melatonin + [Reduced NADPH---hemoprotein reductase] + Oxygen <=> 6-Hydroxymelatonin + [Oxidized NADPH---hemoprotein reductase] + H2O (R03629)
  Benzo[a]pyrene + NADPH + Oxygen + H+ <=> Benzo[a]pyrene-9,10-oxide + NADP+ + H2O (R07079)
  Benzo[a]pyrene + NADPH + Oxygen + H+ <=> Benzo[a]pyrene-7,8-oxide + NADP+ + H2O (R07080)
  Benzo[a]pyrene + NADPH + Oxygen + H+ <=> Benzo[a]pyrene-4,5-oxide + NADP+ + H2O (R07081)
  Benzo[a]pyrene-7,8-dihydrodiol + NADPH + Oxygen + H+ <=> Benzo[a]pyrene-7,8-dihydrodiol-9,10-oxide + NADP+ + H2O (R07085)
  9-Hydroxybenzo[a]pyrene + NADPH + Oxygen + H+ <=> 9-Hydroxybenzo[a]pyrene-4,5-oxide + NADP+ + H2O (R07087)
  7,12-Dimethylbenz[a]anthracene + Oxygen + NADPH + H+ <=> 1a,11b-Dihydro-4,9-dimethylbenz[a]anthra[3,4-b]oxirene + H2O + NADP+ (R09416)
  trans-3,4-Dihydro-3,4-dihydroxy-7,12-dimethylbenz[a]anthracene + Oxygen + NADPH + H+ <=> (1aalpha,2beta,3alpha,11calpha)-1a,2,3,11c-Tetrahydro-6,11-dimethylbenzo[6,7]phenanthro[3,4-b]oxirene-2,3-diol + H2O + NADP+ (R09418)
  7,12-Dimethylbenz[a]anthracene + Oxygen + NADPH + H+ <=> 7,12-Dimethylbenz[a]anthracene 5,6-oxide + H2O + NADP+ (R09442)

## Pathways
  Steroid hormone biosynthesis (map00140)
  Tryptophan metabolism (map00380)
  Metabolism of xenobiotics by cytochrome P450 (map00980)
  Ovarian steroidogenesis (map04913)
  Chemical carcinogenesis - DNA adducts (map05204)
  MicroRNAs in cancer (map05206)
  Chemical carcinogenesis - receptor activation (map05207)
  Chemical carcinogenesis - reactive oxygen species (map05208)

## Diseases
  Anterior segment dysgenesis (H01159)
  Primary congenital glaucoma (H01203)

## Functional classification
  KEGG Orthology (KO) > Brite Hierarchies > Protein families: metabolism > Cytochrome P450
  Enzymes > 1. Oxidoreductases > 1.14  Acting on paired donors, with incorporation or reduction of molecular oxygen > 1.14.14  With reduced flavin or flavoprotein as one donor, and incorporation of one atom of oxygen into the other donor > 1.14.14.1  unspecific monooxygenase
  Cytochrome P450 > Cytochrome P450, animal type > CYP1 family

## Genes in model organisms
  Homo sapiens (human): CYP1B1
  Mus musculus (house mouse): Cyp1b1
  Rattus norvegicus (rat): Cyp1b1
  Danio rerio (zebrafish): cyp1b1

## References
  Sutter TR et al. Complete cDNA sequence of a human dioxin-inducible mRNA identifies a new gene subfamily of cytochrome P450 that maps to chromosome 2. J Biol Chem 269:13092-9 (1994) PMID:8175734
